Biosynthesis of ansamycins in an organism that the file does not name
Subsystem of Published model mus_musculus, a genome-scale metabolic model of an organism that the file does not name. It holds 1 reaction.
The model file names no subsystems; reactions are grouped by the subsystem or pathway that their identifiers have in BiGG, VMH, KEGG or MetaCyc, so a group may be only a fragment of its pathway.

1. sedoheptulose-7-phosphate:D-glyceraldehyde-3-phosphate (R06590)
   D-Ribose 5-phosphate + Aminofructose 6-phosphate => D-Sedoheptulose 7-phosphate + Iminoerythrose 4-phosphate  (cytosol)